2-N-linked-Glycan (cpd36839) in ModelSEED biochemistry

formula C46H76N5O32R2, charge 1; SMILES *[NH2+][C@@H](CC(=O)N[C@@H]1O[C@H](CO)[C@@H](O[C@@H]2O[C@H](CO)[C@@H](O[C@@H]3O[C@H](CO[C@H]4O[C@H](CO)[C@@H](O)[C@H](O)[C@@H]4O)[C@@H](O)[C@H](O[C@H]4O[C@H](CO)[C@@H](O)[C@H](O)[C@@H]4O[C@@H]4O[C@H](CO)[C@@H](O)[C@H](O)[C@H]4NC(C)=O)[C@@H]3O)[C@H](O)[C@H]2NC(C)=O)[C@H](O)[C@H]1NC(C)=O)C(*)=O

Synonyms: (GlcNAc)3 (Man)3 (Asn)1; 0,2 N-linked glycan; Man3(GlcNAc)3-[protein]; N(4)-{2-acetamido-2-deoxy-beta-D-glucopyranosyl-(1->2)-alpha-D-mannopyranosyl-(1->3)-[alpha-D-mannopyranosyl-(1->6)]-beta-D-mannopyranosyl-(1->4)-2-acetamido-2-deoxy-beta-D-glucopyranosyl-(1->4)-2-acetamido-2-deoxy-beta-D-glucopyranosyl}-L-asparagine residue; N(4)-{beta-D-GlcNAc-(1->2)-alpha-D-Man-(1->3)-[alpha-D-Man-(1->6)]-beta-D-Man-(1->4)-beta-D-GlcNAc-(1->4)-beta-D-GlcNAc}-L-Asn residue; a {beta-D-GlcNAc-(1->2)-alpha-D-Man-(1->3)-[alpha-D-Man-(1->6)]-beta-D-Man-(1->4)-beta-D-GlcNAc-(1->4)-beta-D-GlcNAc}-N-Asn-[protein]

MetaCyc 2-N-linked-Glycan; ChEBI 60615

Formed in:
- 2 H2O + Mannosyl5-N-acetyl-glucosamine2-R <=> 2 alpha-D-Mannose + 2-N-linked-Glycan (rxn43478)
Consumed in:
- UDP-N-acetylglucosamine + 2-N-linked-Glycan <=> UDP + H+ (rxn44597, EC 2.4.1.143)
- UDP-xylose + 2-N-linked-Glycan <=> UDP + H+ + Man3-GlcNAc3-Xyl-Proteins (rxn45001)